Inositol transporters

Organism: Homo sapiens
Source: Reactome R-HSA-429593; GO: myo-inositol transport (GO:0015798)

Parent pathway: SLC-mediated transmembrane transport

Myo-Inositol is a neutral cyclic polyol, abundant in mammalian tissues. It plays important roles; it is a precursor to phosphatidylinositols (PtdIns) and to the inositol phosphates (IP), which serve as second messengers and as key regulators of many cell functions. It can also serve as a compatible osmolyte during volume regulation in many tissues where cells are exposed to hyperosmotic conditions. Three members of the glucose transporter families are inositol transporters. Two (SMIT1 and SMIT2) couple myo-inositol transport with two Na+ ions. Unlike SMIT1, SMIT2 also transports D-chiro_inositol. The third transporter (HMIT), couples myo-inositol transport with a proton.
References, PMID: 25819438

Steps (the source gives no order):

1. HMIT co-transports myo-inositol with a proton
SLC2A13 encodes a H+/myo-inositol co-transporter, HMIT (Uldry M et al, 2001) which is abundantly expressed in the brain. A proton is co-transported with myo-inositol uptake into cells. No glucose transport function has been detected to date.
Inputs: Ins [extracellular region] + H+ [extracellular region]
Outputs: Ins [cytosol] + H+ [cytosol]
Enzyme or catalyst: SLC2A13 [plasma membrane], myo-inositol:proton symporter activity
Where:
  Ins = myo-inositol
References, PMID: 11500374

2. Co-transport (influx) of myo-inositol/D-chiro-inositol and two Na+ ions by SGLT6
The human SLC5A11 gene encodes a high affinity myo-inositol transporter (SMIT2, SGLT6) (Ostlund RE et al, 1996; Roll P et al, 2002). It can transport myo-inositol and D-chiro-inositol, together with two Na+ ions. It was thought SGLT6 could transport glucose but there is no evidence for this so far (Lin X et al, 2009).
Inputs: 2 Na+ [extracellular region] + Inositols transported by SMIT2 [extracellular region]
Outputs: 2 Na+ [cytosol] + Inositols transported by SMIT2 [cytosol]
Enzyme or catalyst: SLC5A11 [plasma membrane], polyol transmembrane transporter activity
Where:
  Inositols transported by SMIT2 = any of CHI, Ins
  CHI = 1D-chiro-inositol
References, PMID: 12039040, 8626564, 19032932

3. Co-transport (influx) of myo-inositol and two Na+ ions by SMIT
The human SLC5A3 gene encodes a Na+/myo-inositol (Ins) transporter also known as SMIT1 (Berry et al. 1995). The stoichiometry and inositol specificity of the human transport reaction are inferred from the properties of cloned canine protein expressed in Xenopus oocytes (Hager et al. 1995). SMIT1 functions in cellular osmoregulation and is expressed in many human tissues including skeletal muscle, brain, kidney, and placenta.
Inputs: 2 Na+ [extracellular region] + Ins [extracellular region]
Outputs: 2 Na+ [cytosol] + Ins [cytosol]
Enzyme or catalyst: SLC5A3 [plasma membrane], myo-inositol:sodium symporter activity
References, PMID: 7789985, 7537337

Members (3): SLC2A13, SLC5A11, SLC5A3